coumatetralyl
Mus musculus, Comparative Toxicogenomics Database, MeSH C004699

Interactions in context:
- VKORC1 protein polymorphism results in decreased susceptibility to coumatetralyl (PMID 27117082)
